# 37S mitochondrial small ribosomal subunit
Organism: Schizosaccharomyces pombe 972h-
Complex Portal accession: CPX-10315

Component of the ribsome, the site of protein biosynthesis resulting from translation of messenger RNA (mRNA). Acts as the decoding centre of the ribosome which brings mRNA and aminoacylated transfer (t)RNAs. The mitochondrial ribosome (mitoribosome) is responsible for the synthesis of mitochondrial genome-encoded proteins, including at least some of the essential transmembrane subunits of the mitochondrial respiratory chain. The mitoribosomes are tethered to the mitochondrial inner membrane and translation products are cotranslationally integrated into the membrane.

Gene Ontology: tRNA binding (GO:0000049); mitochondrial small ribosomal subunit (GO:0005763); mitochondrial translation (GO:0032543); translation regulator activity (GO:0045182)

Components:
- ribosomal RNA (CHEBI:18111)
- mrps28 (Small ribosomal subunit protein uS15m, UniProt O13602)
- rsm7 (Small ribosomal subunit protein uS7m, UniProt O13744)
- mrps18 (Small ribosomal subunit protein uS11m, UniProt O13882)
- mrp4 (Small ribosomal subunit protein uS2m, UniProt O13970)
- mrp10 (Small ribosomal subunit protein mS37, UniProt O13973)
- mrps9 (Small ribosomal subunit protein uS9m, UniProt O14006)
- rsm27 (Small ribosomal subunit protein mS33, UniProt O14358)
- mrp51 (Small ribosomal subunit protein bS1m, UniProt O42855)
- mrp2 (Small ribosomal subunit protein uS14m, UniProt O42859)
- rsm25 (Small ribosomal subunit protein mS23, UniProt O42911)
- SPBC16A3.14 (Small ribosomal subunit protein mS43, UniProt O42919)
- mug178 (Small ribosomal subunit protein L51-b, UniProt O43006)
- mrps16 (Small ribosomal subunit protein bS16m, UniProt O43020)
- rsm23 (Small ribosomal subunit protein mS29, UniProt O59677)
- sws2 (Small ribosomal subunit protein uS13m, UniProt O59772)
- nam9 (Small ribosomal subunit protein uS4m, UniProt O60063)
- bot1 (Small ribosomal subunit protein mS45, UniProt O60096)
- SPBC19F8.05 (Small ribosomal subunit protein mS26, UniProt O60169)
- rsm10 (Small ribosomal subunit protein uS10m, UniProt O60186)
- SPBC3H7.04 (Small ribosomal subunit protein mS42, UniProt O74379)
- snr1 (Small ribosomal subunit protein mS47, UniProt O74802)
- mrps8 (Small ribosomal subunit protein uS8m, UniProt O74956)
- fyv4 (Small ribosomal subunit protein mS41, UniProt O74972)
- var1 (Small ribosomal subunit protein uS3m, UniProt P21547)
- rsm24 (Small ribosomal subunit protein mS35, UniProt Q09705)
- mrp5 (Small ribosomal subunit protein uS5m, UniProt Q10234)
- mrp21 (Small ribosomal subunit protein bS21m, UniProt Q8WZK1)
- rsm19 (Small ribosomal subunit protein uS19m, UniProt Q9US30)
- rsm18 (Small ribosomal subunit protein bS18m, UniProt Q9USL7)
- mrp17 (Small ribosomal subunit protein bS6m, UniProt Q9UT82)
- mrps17 (Small ribosomal subunit protein uS17m, UniProt Q9UUB0)

Evidence: biological system reconstruction evidence based on inference from background scientific knowledge used in manual assertion (ECO:0005547)
References: PMID 18245278